# 3-alpha-mycarosylerythronolide B desosaminyl transferase
KEGG ortholog K14368
Symbol: eryCIII
EC: 2.4.1.278

Reactions catalysed
- dTDP-D-desosamine + 3-O-alpha-Mycarosylerythronolide B <=> Erythromycin D + dTDP (R05531)

Pathways
- Biosynthesis of 12-, 14- and 16-membered macrolides (map00522)
- Type I polyketide structures (map01052)
- Metabolic pathways (map01100)
- Biosynthesis of secondary metabolites (map01110)

Modules
- Erythromycin biosynthesis, propanoyl-CoA + methylmalonyl-CoA => deoxyerythronolide B => erythromycin A/B (M00774)

Functional classification
- KEGG Orthology (KO) > Brite Hierarchies > Protein families: metabolism > Polyketide biosynthesis proteins
- Enzymes > 2. Transferases > 2.4  Glycosyltransferases > 2.4.1  Hexosyltransferases > 2.4.1.278  3-alpha-mycarosylerythronolide B desosaminyl transferase
- Polyketide biosynthesis proteins > Polyketide tailoring proteins > Glycosyltransferase

Cross-references
- COG: COG1819
- CAZy: GT1

References
- Summers RG et al. Sequencing and mutagenesis of genes from the erythromycin biosynthetic gene cluster of Saccharopolyspora erythraea that are involved in L-mycarose and D-desosamine production. Microbiology 143:3251-62 (1997) PMID:9353926
- Salah-Bey K et al. Targeted gene inactivation for the elucidation of deoxysugar biosynthesis in the erythromycin producer Saccharopolyspora erythraea. Mol Gen Genet 257:542-53 (1998) PMID:9563840
